One subsystem of Recon3D flux-consistent model, a genome-scale metabolic model of Homo sapiens, version 3.01: 211 reactions and 16 genes (part 2 of 2).

117. 24 Trihydroxy Cholesterol Transport
   (24S)-7Alpha,24-Dihydroxycholesterol [endoplasmic reticulum] ⇌ (24S)-7Alpha,24-Dihydroxycholesterol [cytosol]
   Note: unknown mechanism NJ

118. 25 Trihydroxy Cholesterol Transport
   7Alpha,25-Dihydroxycholesterol [endoplasmic reticulum] ⇌ 7Alpha,25-Dihydroxycholesterol [cytosol]
   Note: unknown mechanism NJ

119. 27 Trihydroxy Cholesterol Transport
   7Alpha,27-Dihydroxycholesterol [endoplasmic reticulum] ⇌ 7Alpha,27-Dihydroxycholesterol [cytosol]
   Note: unknown mechanism NJ

120. Transport Reaction
   Myo-Inositol [cytosol] → Myo-Inositol [endoplasmic reticulum]
   Evidence: PMID 10785372, 1313850, 1992775, 3085711, 7822436, 8240303

121. Free Diffusion
   Alpha-D-Ribose 5-Phosphate [cytosol] ⇌ Alpha-D-Ribose 5-Phosphate [endoplasmic reticulum]
   Evidence: PMID 7419607

122. Free Diffusion
   D-Ribulose 5-Phosphate [cytosol] ⇌ D-Ribulose 5-Phosphate [endoplasmic reticulum]
   Evidence: PMID 16756494

123. Postulated Transport Reaction
   Uridine-5'-Diphosphate-Glucose [cytosol] ⇌ Uridine-5'-Diphosphate-Glucose [endoplasmic reticulum]
   Evidence: PMID 7050120

124. UDP-Glc Endoplasmic Reticulum Transport via CMP Antiport
   Uridine-5'-Diphosphate-Glucose [cytosol] + Uridine-5'-Monophosphate [endoplasmic reticulum] ⇌ Uridine-5'-Monophosphate [cytosol] + Uridine-5'-Diphosphate-Glucose [endoplasmic reticulum]
   Evidence: PMID 10369669

125. UDPglca Endoplasmic Reticulum Transport via UMP Antiport
   Uridine-5'-Monophosphate [cytosol] + Uridine-5'-Diphosphate-Glucuronate [endoplasmic reticulum] ⇌ Uridine-5'-Diphosphate-Glucuronate [cytosol] + Uridine-5'-Monophosphate [endoplasmic reticulum]
   Genes: SLC35D1
   Evidence: PMID 11322953

126. Utilized Transport
   Uridine-5'-Diphosphate-Glucuronate [cytosol] ⇌ Uridine-5'-Diphosphate-Glucuronate [endoplasmic reticulum]
   Evidence: PMID 16611737, 18307097

127. UDP-Xyl Endoplasmic Reticular Transport via CMP Antiport
   Uridine-5'-Monophosphate [endoplasmic reticulum] + Uridine-5'-Diphosphate-Alpha-D-Xylose [cytosol] ⇌ Uridine-5'-Monophosphate [cytosol] + Uridine-5'-Diphosphate-Alpha-D-Xylose [endoplasmic reticulum]

128. UMP Transport, Endoplasmatic Reticulum
   Uridine-5'-Monophosphate [cytosol] ⇌ Uridine-5'-Monophosphate [endoplasmic reticulum]
   Evidence: PMID 10462544, 11912132

129. DrugMetabolite Transporter (Dmt) Tcdb:2.A.7.12.7
   Uridine-5'-Diphosphate-N-Acetyl-Alpha-D-Glucosamine [cytosol] + Uridine-5'-Monophosphate [endoplasmic reticulum] → Uridine-5'-Monophosphate [cytosol] + Uridine-5'-Diphosphate-N-Acetyl-Alpha-D-Glucosamine [endoplasmic reticulum]
   Genes: SLC35A3
   Evidence: PMID 12759756, 17466261, 9759482
   Note: UGLCNACtg but different compartment

130. HMR 6385
   Uridine-5'-Diphosphate-D-Galactose [cytosol] + Uridine-5'-Monophosphate [endoplasmic reticulum] → Uridine-5'-Monophosphate [cytosol] + Uridine-5'-Diphosphate-D-Galactose [endoplasmic reticulum]
   Genes: SLC35A2
   Evidence: PMID 12759756

131. Postulated Transport Reaction
   Cytidine 5'-Monophosphate [cytosol] ⇌ Cytidine 5'-Monophosphate [endoplasmic reticulum]
   Evidence: PMID 7325681

132. Postulated Transport Reaction
   N-Acetyl-D-Glucosamine [cytosol] ⇌ N-Acetyl-D-Glucosamine [endoplasmic reticulum]
   Evidence: PMID 3988731, 6706970, 7050120

133. Transport Reaction
   N-Acetyl-D-Glucosamine [lysosome] ⇌ N-Acetyl-D-Glucosamine [endoplasmic reticulum]
   Evidence: PMID 3988731, 6706970, 7050120

134. Transport Reaction
   Arachidonate [lysosome] → Arachidonate [endoplasmic reticulum]
   Evidence: PMID 11023036, 12739169, 12856180, 12883891, 1554704, 18021224, 4553030, 793184, 8725559, 8781017

135. Transport Reaction
   Hexadecanoate (N-C16:0) [lysosome] → Hexadecanoate (N-C16:0) [endoplasmic reticulum]
   Evidence: PMID 11023036, 12739169, 12856180, 12883891, 1554704, 18021224, 4553030, 793184, 8725559, 8781017

136. Postulated Transport Reaction
   N-Acetyl-D-Mannosamine [endoplasmic reticulum] → N-Acetyl-D-Mannosamine [extracellular space]
   Evidence: PMID 14739191, 14977409, 14998787, 16109384, 16171773, 16750224

137. Active Transport
   Cholate [cytosol] ⇌ Cholate [endoplasmic reticulum]
   Evidence: PMID 15975683

138. Solute Carrier Family 27 (Fatty Acid Transporter), Member 5 Tcdb:4.C.1.1.5 Tcdb:4.C.1.1.8
   Stearidonic Acid C18:4, N-3 [lysosome] → Stearidonic Acid C18:4, N-3 [endoplasmic reticulum]
   Genes: SLC27A5
   Evidence: PMID 11023036, 12739169, 12856180, 12883891, 1554704, 18021224, 4553030, 793184, 8725559, 8781017

139. Postulated Transport Reaction
   Choloyl Coenzyme A [endoplasmic reticulum] ⇌ Choloyl Coenzyme A [cytosol]
   Evidence: PMID 10884298, 6469982

140. Facilitated Diffusion
   Chenodeoxycholate [cytosol] ⇌ Chenodeoxycholate [endoplasmic reticulum]
   Evidence: PMID 15975683

141. Transport Reaction
   3Alpha,7Alpha-Dihydroxy-5Beta-Cholestanate [cytosol] → 3Alpha,7Alpha-Dihydroxy-5Beta-Cholestanate [endoplasmic reticulum]
   Evidence: PMID 12543708

142. Transport Reaction
   3Alpha,7Alpha,12Alpha-Trihydroxy-5Beta-Cholestanoate [cytosol] → 3Alpha,7Alpha,12Alpha-Trihydroxy-5Beta-Cholestanoate [endoplasmic reticulum]
   Evidence: PMID 12543708

143. Transport Reaction
   Chenodeoxycholoyl Coenzyme A [endoplasmic reticulum] ⇌ Chenodeoxycholoyl Coenzyme A [cytosol]
   Evidence: PMID 10884298, 6469982

144. Vesicular Transport
   Cholesterol [lysosome] ⇌ Cholesterol [endoplasmic reticulum]
   Evidence: PMID 10772724, 12856181

145. Transport of Cholesterol into the Cytosol
   Cholesterol [endoplasmic reticulum] ⇌ Cholesterol [cytosol]
   Evidence: PMID 11229876
   Note: newly synthesized cholesterol may either be incorporated into membrane or transported out of enterocytes.

146. Vesicular Transport
   Cytidine-5'-Diphosphatecholine [cytosol] ⇌ Cytidine-5'-Diphosphatecholine [endoplasmic reticulum]
   Evidence: PMID 11306702, 11494055, 64250, 9923963

147. Vesicular Transport
   Hexadecenoate (N-C16:1) [lysosome] → Hexadecenoate (N-C16:1) [endoplasmic reticulum]
   Evidence: PMID 11023036, 12739169, 12856180, 12883891, 1554704, 18021224, 4553030, 793184, 8725559, 8781017

148. Transport Reaction
   Linoleic Coenzyme A [cytosol] ⇌ Linoleic Coenzyme A [endoplasmic reticulum]
   Evidence: PMID 17466261

149. Major Facilitator (Mfs) Tcdb:2.A.1.4.5
   Orthophosphate [endoplasmic reticulum] + D-Glucose 6-Phosphate [cytosol] → Orthophosphate [cytosol] + D-Glucose 6-Phosphate [endoplasmic reticulum]
   Genes: SLC37A4
   Evidence: PMID 12811562

150. ATP-Binding Cassette (ABC) Tcdb:3.A.1.208.8
   Water [cytosol] + Adenosine Triphosphate [cytosol] + Sulfotaurolithocholate [cytosol] → Proton [cytosol] + Adenosine Diphosphate [cytosol] + Orthophosphate [cytosol] + Sulfotaurolithocholate [extracellular space]
   Genes: ABCC1
   Evidence: PMID 17404808

151. Utilized Transport
   Orthophosphate [cytosol] + Sodium [cytosol] ⇌ Orthophosphate [endoplasmic reticulum] + Sodium [endoplasmic reticulum]
   Evidence: PMID 17466261

152. Utilized Transport
   Diphosphate [cytosol] + Orthophosphate [endoplasmic reticulum] ⇌ Orthophosphate [cytosol] + Diphosphate [endoplasmic reticulum]
   Evidence: PMID 8691743

153. Transport of 5-HPETE into the Enterocytes
   2 5(S)-Hydroperoxyeicosatetraenoic Acid [cytosol] ⇌ 2 5(S)-Hydroperoxyeicosatetraenoic Acid [endoplasmic reticulum]
   Genes: FABP1
   Evidence: PMID 9555061, 9054409, 9082452, 20522896, 19280719
   Note: crystal structure of LFAB revealed 2 binding sites (in contrast to IFAB which has 1:1 stoichiometry) for oleate (PMID: 9054409). LFAB is expressed in liver, kidney, intestine, pancreas, stomach and lung (PMCID: PMC2670638). Once the long chain fatty acids enter the enterocytes, bind to the FABP reversibly, for transport into the E.R. to reconstitute triacylglycerols (PMID: 20522896, PMID: 19280719).

154. Transport of Palmitoyl Coenzyme A
   2 Palmitoyl Coenzyme A (N-C16:0 Coenzyme A) [cytosol] ⇌ 2 Palmitoyl Coenzyme A (N-C16:0 Coenzyme A) [endoplasmic reticulum]
   Genes: FABP1
   Evidence: PMID 9555061, 9054409, 9082452, 20522896, 19280719
   Note: crystal structure of LFAB revealed 2 binding sites (in contrast to IFAB which has 1:1 stoichiometry) for oleate (PMID: 9054409). LFAB is expressed in liver, kidney, intestine, pancreas, stomach and lung (PMCID: PMC2670638). Once the long chain fatty acids enter the enterocytes, bind to the FABP reversibly, for transport into the E.R. to reconstitute triacylglycerols (PMID: 20522896, PMID: 19280719).

155. Transport of Farnesyl Diphosphate into the Endoplasmic Reticulum
   Farnesyl Diphosphate [cytosol] ⇌ Farnesyl Diphosphate [endoplasmic reticulum]
   Note: required for cholesterol synthesis in E.R.

156. Transport of Lithocholate, Intracellular
   Lithocholate [endoplasmic reticulum] ⇌ Lithocholate [cytosol]
   Note: no evidence for such reaction,diffusion is assumed.

157. Intracellular Transport of Cortisone
   Cortisone [endoplasmic reticulum] ⇌ Cortisone [cytosol]
   Evidence: PMID 20649839, 16317684

158. Transport of W-Hydroxyl Arachidonic Acid, Intracellular
   Water [endoplasmic reticulum] + Adenosine Triphosphate [endoplasmic reticulum] + W-Hydroxyl Arachidonic Acid [endoplasmic reticulum] → Adenosine Diphosphate [endoplasmic reticulum] + Proton [endoplasmic reticulum] + Orthophosphate [endoplasmic reticulum] + W-Hydroxyl Arachidonic Acid [cytosol]
   Evidence: PMID 24653705, 9831619, 5555776, 23104810
   Note: energy required for efflux of long chain fatty acids. We surmised that E. coli already possesses the ability to secrete FFA via native drug efflux pumps or other transport machinery and sought to identify the genes responsible in this study such that they could be overexpressed to allow improved production of FFA.

159. Transport of Prostaglandin E2, Endoplasmatic Reticulum
   Prostaglandin E2 [endoplasmic reticulum] ⇌ Prostaglandin E2 [cytosol]

160. Transport of 5Alpha-Cholest-7-En-3Beta-Ol, Endoplasmatic Reticulum
   5Alpha-Cholest-7-En-3Beta-Ol [cytosol] ⇌ 5Alpha-Cholest-7-En-3Beta-Ol [endoplasmic reticulum]

161. Transport of 15(R)-HEPE, Endoplasmatic Reticulum, Active Transport
   Water [endoplasmic reticulum] + Adenosine Triphosphate [endoplasmic reticulum] + 15R-Hydroxy-5Z,8Z,11Z,13E,17Z-Eicosapentaenoic Acid [endoplasmic reticulum] → Adenosine Diphosphate [endoplasmic reticulum] + Proton [endoplasmic reticulum] + Orthophosphate [endoplasmic reticulum] + 15R-Hydroxy-5Z,8Z,11Z,13E,17Z-Eicosapentaenoic Acid [cytosol]
   Evidence: PMID 24653705, 9831619, 5555776, 23104810
   Note: Energy required for efflux of long chain fatty acids. We surmised that E. coli already possesses the ability to secrete FFA via native drug efflux pumps or other transport machinery and sought to identify the genes responsible in this study such that they could be overexpressed to allow improved production of FFA.

162. Transport of Succinic Semialdehyde, Mitochondrial
   Ecgoninium Methyl Ester [endoplasmic reticulum] ⇌ Ecgoninium Methyl Ester [cytosol]
   Note: No evidence found for such reaction, so diffusion assumed.

163. Transport of 12 Hydroxy Arachidonic Acid, Endoplasmatic Reticulum, Active Transport
   Water [endoplasmic reticulum] + Adenosine Triphosphate [endoplasmic reticulum] + 12 Hydroxy Arachidonic Acid [endoplasmic reticulum] → Adenosine Diphosphate [endoplasmic reticulum] + Proton [endoplasmic reticulum] + Orthophosphate [endoplasmic reticulum] + 12 Hydroxy Arachidonic Acid [cytosol]
   Evidence: PMID 9831619, 5555776, 23104810
   Note: Energy required for efflux of long chain fatty acids. We surmised that E. coli already possesses the ability to secrete FFA via native drug efflux pumps or other transport machinery and sought to identify the genes responsible in this study such that they could be overexpressed to allow improved production of FFA.

164. Transport of 18 Hydroxy Arachidonic Acid, Endoplasmatic Reticulum, Active Transport
   Water [endoplasmic reticulum] + Adenosine Triphosphate [endoplasmic reticulum] + 18 Hydroxy Arachidonic Acid [endoplasmic reticulum] → Adenosine Diphosphate [endoplasmic reticulum] + Proton [endoplasmic reticulum] + Orthophosphate [endoplasmic reticulum] + 18 Hydroxy Arachidonic Acid [cytosol]
   Evidence: PMID 9831619, 5555776, 23104810
   Note: Energy required for efflux of long chain fatty acids. We surmised that E. coli already possesses the ability to secrete FFA via native drug efflux pumps or other transport machinery and sought to identify the genes responsible in this study such that they could be overexpressed to allow improved production of FFA.

165. Transport of Squalene, Endoplasmatic Reticulum, within Chylomicron
   Squalene [endoplasmic reticulum] → Squalene [cytosol]
   Evidence: PMID 10998465
   Note: Lipids, retinyl palmitate, squalene and non-cholesterol sterols were measured at baseline and after 3, 4, 6, 9, 12 and 24 h postprandially in plasma, chylomicron, VLDL and VLDL bottom and, in six randomly chosen subjects, also in IDL, LDL and HDL. In the fasting samples, squalene was mainly transported in LDL and HDL, whereas in squalene-supplemented postprandium most of squalene was carried in the triglyceride-rich lipoproteins. Postprandial squalene and retinyl palmitate curves closely resembled each other. After the squalene-enriched dietary fat load, squalene was significantly increased co

166. Transport of 16Alpha-Hydroxydehydroepiandrosterone, Endoplasmatic Reticulum
   Water [cytosol] + Adenosine Triphosphate [cytosol] + 16Alpha-Hydroxydehydroepiandrosterone [endoplasmic reticulum] → Proton [cytosol] + Adenosine Diphosphate [cytosol] + Orthophosphate [cytosol] + 16Alpha-Hydroxydehydroepiandrosterone [cytosol]
   Evidence: PMID 15290871
   Note: Our studies indicate that several sex-steroid hormones are substrates for P-gp-mediated transport and are also able to induce P-gp expression at both the protein and mRNA level in vitro. Stimulation of P-gp ATPase catalytic activity by steroid hormones was also observed, suggesting physical interactions and identifying a need for further investigations to understand the in vivo effects of endogenous and synthetic steroid hormones on the expression and function of P-gp. Transport mechanism similar to extracellular space is assumed.

167. Transport of 5Alpha-Androstane-3, 17-Dione, Endoplasmatic Reticulum
   Water [cytosol] + Adenosine Triphosphate [cytosol] + 5Alpha-Androstane-3,17-Dione [endoplasmic reticulum] → Proton [cytosol] + Adenosine Diphosphate [cytosol] + Orthophosphate [cytosol] + 5Alpha-Androstane-3,17-Dione [cytosol]
   Evidence: PMID 15290871
   Note: Our studies indicate that several sex-steroid hormones are substrates for P-gp-mediated transport and are also able to induce P-gp expression at both the protein and mRNA level in vitro. Stimulation of P-gp ATPase catalytic activity by steroid hormones was also observed, suggesting physical interactions and identifying a need for further investigations to understand the in vivo effects of endogenous and synthetic steroid hormones on the expression and function of P-gp. Transport mechanism similar to extracellular space is assumed.

168. Transport of Cholesterol-Ester-Palm, Endoplasmatic Reticulum, within Lipoproteins
   Cholest-5-En-3Beta-Yl Hexadecanoate [endoplasmic reticulum] → Cholest-5-En-3Beta-Yl Hexadecanoate [cytosol]
   Evidence: PMID 10998465
   Note: Lipids, retinyl palmitate, squalene and non-cholesterol sterols were measured at baseline and after 3, 4, 6, 9, 12 and 24 h postprandially in plasma, chylomicron, VLDL and VLDL bottom and, in six randomly chosen subjects, also in IDL, LDL and HDL. In the fasting samples, squalene was mainly transported in LDL and HDL, whereas in squalene-supplemented postprandium most of squalene was carried in the triglyceride-rich lipoproteins. Postprandial squalene and retinyl palmitate curves closely resembled each other. After the squalene-enriched dietary fat load, squalene was significantly increased co

169. Transport of (24S)-24-Hydroxycholesterol, Endoplasmatic Reticulum, within Lipoproteins
   (24S)-24-Hydroxycholesterol [endoplasmic reticulum] → (24S)-24-Hydroxycholesterol [cytosol]
   Evidence: PMID 10998465
   Note: Lipids, retinyl palmitate, squalene and non-cholesterol sterols were measured at baseline and after 3, 4, 6, 9, 12 and 24 h postprandially in plasma, chylomicron, VLDL and VLDL bottom and, in six randomly chosen subjects, also in IDL, LDL and HDL. In the fasting samples, squalene was mainly transported in LDL and HDL, whereas in squalene-supplemented postprandium most of squalene was carried in the triglyceride-rich lipoproteins. Postprandial squalene and retinyl palmitate curves closely resembled each other. After the squalene-enriched dietary fat load, squalene was significantly increased co

170. Transport of 25-Hydroxycholesterol, Endoplasmatic Reticulum, within Lipoproteins
   25-Hydroxycholesterol [endoplasmic reticulum] → 25-Hydroxycholesterol [cytosol]
   Evidence: PMID 10998465
   Note: Lipids, retinyl palmitate, squalene and non-cholesterol sterols were measured at baseline and after 3, 4, 6, 9, 12 and 24 h postprandially in plasma, chylomicron, VLDL and VLDL bottom and, in six randomly chosen subjects, also in IDL, LDL and HDL. In the fasting samples, squalene was mainly transported in LDL and HDL, whereas in squalene-supplemented postprandium most of squalene was carried in the triglyceride-rich lipoproteins. Postprandial squalene and retinyl palmitate curves closely resembled each other. After the squalene-enriched dietary fat load, squalene was significantly increased co

171. Transport of Desmosterol, Endoplasmatic Reticulum, within Lipoproteins
   Desmosterol [endoplasmic reticulum] → Desmosterol [cytosol]
   Evidence: PMID 10998465
   Note: Lipids, retinyl palmitate, squalene and non-cholesterol sterols were measured at baseline and after 3, 4, 6, 9, 12 and 24 h postprandially in plasma, chylomicron, VLDL and VLDL bottom and, in six randomly chosen subjects, also in IDL, LDL and HDL. In the fasting samples, squalene was mainly transported in LDL and HDL, whereas in squalene-supplemented postprandium most of squalene was carried in the triglyceride-rich lipoproteins. Postprandial squalene and retinyl palmitate curves closely resembled each other. After the squalene-enriched dietary fat load, squalene was significantly increased co

172. Transport of Cocaine, Endoplasmic Reticulum
   Cocaine [cytosol] ⇌ Cocaine [endoplasmic reticulum]
   Note: no evidence found for specific transporter

173. Transport of Lanosterol, Endoplasmic Reticulum
   Lanosterol [endoplasmic reticulum] → Lanosterol [cytosol]
   Note: no evidence found for specific transporter

174. Ammonia Er Transport, Diffusion
   Ammonium [cytosol] ⇌ Ammonium [endoplasmic reticulum]

175. Omega Hydroxy Testosterone Transport
   W Hydroxy Testosterone [cytosol] ⇌ W Hydroxy Testosterone [endoplasmic reticulum]

176. UDPgalactose Transport, Endoplasmatic Reticulum
   Uridine-5'-Diphosphate-D-Galactose [cytosol] → Uridine-5'-Diphosphate-D-Galactose [endoplasmic reticulum]

177. Phytoceramide Transport, Endoplasmatic Reticulum
   Phytoceramide [cytosol] → Phytoceramide [endoplasmic reticulum]

178. Dihydroceramide Transport, Endoplasmatic Reticulum
   Dihydroceramide [cytosol] → Dihydroceramide [endoplasmic reticulum]

179. Phytosphingosine Transport, from Er to Cytosol (Flippase?)
   Phytosphingosine [endoplasmic reticulum] → Phytosphingosine [cytosol]

180. Galactocerebroside Intracellular Transport
   D-Galactosyl-N-Acylsphingosine [cytosol] ⇌ D-Galactosyl-N-Acylsphingosine [endoplasmic reticulum]

181. Fatty Acid Intracellular Transport
   R Total [cytosol] ⇌ R Total [endoplasmic reticulum]

182. HMR 0020
   Cholesterol Ester [cytosol] ⇌ Cholesterol Ester [endoplasmic reticulum]

183. HMR 0467
   1-Phosphatidyl-1D-Myo-Inositol [cytosol] ⇌ 1-Phosphatidyl-1D-Myo-Inositol [endoplasmic reticulum]

184. HMR 0771
   Sphingomyelin [cytosol] ⇌ Sphingomyelin [endoplasmic reticulum]

185. HMR 0966
   5-Hydroxyeicosatetraenoate [cytosol] → 5-Hydroxyeicosatetraenoate [endoplasmic reticulum]

186. HMR 1306
   Prostaglandin-G2 [cytosol] ⇌ Prostaglandin-G2 [endoplasmic reticulum]

187. HMR 1311
   Prostaglandin H2 [cytosol] ⇌ Prostaglandin H2 [endoplasmic reticulum]

188. HMR 1316
   9S,11,15S-Trihydroxy-Thromboxa-5Z,13E-Dien-1-Oic Acid [cytosol] ⇌ 9S,11,15S-Trihydroxy-Thromboxa-5Z,13E-Dien-1-Oic Acid [endoplasmic reticulum]

189. HMR 1331
   Prostaglandin D2 [cytosol] ⇌ Prostaglandin D2 [endoplasmic reticulum]

190. Prostaglandin-Endoperoxide Synthase, EC 1.14.99.1
   2 Proton [cytosol] + Prostaglandin G1 [cytosol] ⇌ Water [endoplasmic reticulum] + Prostaglandin H1 [cytosol]
   Genes: PTGS2 or PTGS1

191. 7Alpha-Hydroxycholest-4-En-3-One 12Alpha-Hydroxylase
   (25R)-3Alpha,7Alpha,12Alpha-Trihydroxy-5Beta-Cholestan-26-Oyl Coenzyme A [cytosol] ⇌ (25R)-3Alpha,7Alpha,12Alpha-Trihydroxy-5Beta-Cholestan-26-Oyl Coenzyme A [endoplasmic reticulum]
   Genes: CYP8B1
   Evidence: PMID 12543708

192. HMR 2569
   Timnodonic Acid C20:5, N-3 [cytosol] ⇌ Timnodonic Acid C20:5, N-3 [endoplasmic reticulum]

193. HMR 3953
   6-Phospho-D-Gluconate [cytosol] ⇌ 6-Phospho-D-Gluconate [endoplasmic reticulum]

194. HMR 6629
   Retinol [cytosol] ⇌ Retinol [endoplasmic reticulum]

195. HMR 7257
   Dolichyl Phosphate [endoplasmic reticulum] → Dolichyl Phosphate [cytosol]

196. HMR 7944
   Estrone 3-Sulfate [cytosol] ⇌ Estrone 3-Sulfate [endoplasmic reticulum]

197. HMR 7947
   Pregnenolone Sulfate [cytosol] ⇌ Pregnenolone Sulfate [endoplasmic reticulum]

198. HMR 7949
   Cholesterol Sulfate [cytosol] ⇌ Cholesterol Sulfate [endoplasmic reticulum]

199. HMR 9625
   1,2-Diacylglycerol-Ld-Pe-Pool [endoplasmic reticulum] → 1,2-Diacylglycerol-Ld-Pe-Pool [cytosol]

200. HMR 9626
   Sulfate [endoplasmic reticulum] ⇌ Sulfate [cytosol]

201. HMR 9627
   Galactosyl Glucosyl Ceramide [endoplasmic reticulum] ⇌ Galactosyl Glucosyl Ceramide [cytosol]

202. HMR 9628
   Glutathione Disulfide (Oxidized Glutathione) [endoplasmic reticulum] ⇌ Glutathione Disulfide (Oxidized Glutathione) [cytosol]

203. HMR 9629
   Glycophosphatidylinositol (Gpi) Signal Sequence (C-Terminal Peptide) [endoplasmic reticulum] ⇌ Glycophosphatidylinositol (Gpi) Signal Sequence (C-Terminal Peptide) [cytosol]

204. HMR 9630
   M3Gacpail Prot Heparan Sulfate [endoplasmic reticulum] ⇌ M3Gacpail Prot Heparan Sulfate [cytosol]

205. HMR 9631
   ({[(mannosyl),(phosphoethanolaminyl)]-dimannosyl},{phosphoethanolaminyl})-mannosyl-glucosaminyl-acylphosphatidylinositol-Protein (M4B) [endoplasmic reticulum] ⇌ ({[(mannosyl),(phosphoethanolaminyl)]-dimannosyl},{phosphoethanolaminyl})-mannosyl-glucosaminyl-acylphosphatidylinositol-Protein (M4B) [cytosol]

206. HMR 9634
   Ethanolamine Phosphate [endoplasmic reticulum] ⇌ Ethanolamine Phosphate [cytosol]

207. HMR 9716
   Deoxycholoyl Coenzyme A [endoplasmic reticulum] ⇌ Deoxycholoyl Coenzyme A [cytosol]

208. Lipid, Flip-Flop Intracellular Transport
   7Alpha-Hydroxycholest-4-En-3-One [cytosol] ⇌ 7Alpha-Hydroxycholest-4-En-3-One [endoplasmic reticulum]
   Evidence: PMID 12840657
   Note: cholesterol precursor, transport by "diffusion" -> actually beleived to be flip-flop mechanism (PMID: 12840657). NJ

209. Active Transport
   Water [endoplasmic reticulum] + Adenosine Triphosphate [endoplasmic reticulum] + 7Alpha-Hydroxycholest-4-En-3-One [endoplasmic reticulum] → 7Alpha-Hydroxycholest-4-En-3-One [cytosol] + Adenosine Diphosphate [endoplasmic reticulum] + Proton [endoplasmic reticulum] + Orthophosphate [endoplasmic reticulum]
   Evidence: PMID 12543708

210. Transport of 3Alpha-Hydroxy-5Beta-Androstan-17-One, Endoplasmatic Reticulum
   Water [cytosol] + Adenosine Triphosphate [cytosol] + 3Alpha-Hydroxy-5Beta-Androstan-17-One [endoplasmic reticulum] → Proton [cytosol] + Adenosine Diphosphate [cytosol] + Orthophosphate [cytosol] + 3Alpha-Hydroxy-5Beta-Androstan-17-One [cytosol]
   Evidence: PMID 15290871
   Note: Our studies indicate that several sex-steroid hormones are substrates for P-gp-mediated transport and are also able to induce P-gp expression at both the protein and mRNA level in vitro. Stimulation of P-gp ATPase catalytic activity by steroid hormones was also observed, suggesting physical interactions and identifying a need for further investigations to understand the in vivo effects of endogenous and synthetic steroid hormones on the expression and function of P-gp. Transport mechanism similar to extracellular space is assumed.

211. HMR 9177
   3Alpha-Hydroxy-5Beta-Androstan-17-One [cytosol] ⇌ 3Alpha-Hydroxy-5Beta-Androstan-17-One [endoplasmic reticulum]

Subsystem: Transport, endoplasmic reticular